# Peptidase A2
Organism: Homo sapiens
Source: UniProt family, family

Members (13):
- 113, ERVK-10, ERVK-18, ERVK-19, ERVK-21, ERVK-24, ERVK-25, ERVK-6, ERVK-7, ERVK-8, ERVK-9, HERV-K104, HERVK